A drug

Properties:
Formula: C35H35F2N8O5S
Exact mass: 717.2419
Mol weight: 717.77

Efficacy:
Antifungal

Targets:
sterol 14alpha-demethylase

Metabolism:
Enzyme: CYP3A

Interactions:
CYP inhibition: CYP3A
Transporter inhibition: ABCB1, SLC22A2, SLC47A1
Enzyme inhibition: UGT
CYP induction: CYP2B6

Class:
Metabolizing enzyme substrate
DG01633  CYP3A/CYP3A4 substrate
Metabolizing enzyme inhibitor
DG02852  CYP3A/CYP3A4 inhibitor
DG03251  UGT inhibitor
Metabolizing enzyme inducer
DG02891  CYP2B6 inducer
Transporter inhibitor
DG01622  ABCB1 inhibitor
DG02863  SLC22A2 inhibitor
DG02864  SLC47A1 inhibitor

The drug described above: Isavuconazonium (USAN)
KEGG drug D10644

Classification:
Drug groups > Metabolizing enzyme substrate > DG01633  CYP3A/CYP3A4 substrate > DG01840  Isavuconazonium
Drug groups > Metabolizing enzyme inhibitor > DG02852  CYP3A/CYP3A4 inhibitor > DG01840  Isavuconazonium
Drug groups > Metabolizing enzyme inhibitor > DG03251  UGT inhibitor > DG01840  Isavuconazonium
Drug groups > Metabolizing enzyme inducer > DG02891  CYP2B6 inducer > DG01840  Isavuconazonium
Drug groups > Transporter inhibitor > DG01622  ABCB1 inhibitor > DG01840  Isavuconazonium
Drug groups > Transporter inhibitor > DG02863  SLC22A2 inhibitor > DG01840  Isavuconazonium
Drug groups > Transporter inhibitor > DG02864  SLC47A1 inhibitor > DG01840  Isavuconazonium
Antimicrobials > Antifungals > Ergosterol biosynthesis inhibitor > Triazole
Drug metabolizing enzymes and transporters [br08309.html] > Drug metabolizing enzymes
Drug metabolizing enzymes and transporters [br08309.html] > Drug transporters

Comment:
Active form of prodrug: Isavuconazole
Triazole derivative
Chemical structure group: DG01840
Product (DG01840): D10643<JP/US>

Cross-references:
CAS: 742049-41-8
PubChem: 254741605
